An enzyme

## Reaction
* (3E,5R)-5-carboxy-2-oxohept-3-enedioate = (4Z)-2-oxohept-4-enedioate + CO2 (overall reaction)
* (1a) (3E,5R)-5-carboxy-2-oxohept-3-enedioate = (2Z,4Z)-2-hydroxyhepta-2,4-dienedioate + CO2
* (1b) (2Z,4Z)-2-hydroxyhepta-2,4-dienedioate = (4Z)-2-oxohept-4-enedioate

## Reactions in KEGG
* 5-Carboxy-2-oxohept-3-enedioate <=> 2-Hydroxyhepta-2,4-dienedioate + CO2 (R04380)
* 5-Carboxy-2-oxohept-3-enedioate <=> 2-Oxohept-3-enedioate + CO2 (R04133)

## Substrates
* (3E,5R)-5-carboxy-2-oxohept-3-enedioate; (2Z,4Z)-2-hydroxyhepta-2,4-dienedioate

## Products
* (4Z)-2-oxohept-4-enedioate; CO2; (2Z,4Z)-2-hydroxyhepta-2,4-dienedioate

## Pathways
* Tyrosine metabolism (map00350)
* Metabolic pathways (map01100)
* Microbial metabolism in diverse environments (map01120)

Name of this enzyme: 5-oxopent-3-ene-1,2,5-tricarboxylate decarboxylase
EC 4.1.1.68
Class: Lyases > Carbon-carbon lyases > Carboxy-lyases
Systematic name: (3E,5R)-5-carboxy-2-oxohept-3-enedioate carboxy-lyase [(4Z)-2-oxohept-4-enedioate-forming]
Also called: 5-carboxymethyl-2-oxo-hex-3-ene-1,6-dioate decarboxylase; 5-oxopent-3-ene-1,2,5-tricarboxylate carboxy-lyase; 5-oxopent-3-ene-1,2,5-tricarboxylate carboxy-lyase (2-oxohept-3-enedioate-forming)

## Comment
* Requires Mg2+ [2,3]. Part of the 4-hydroxyphenylacetate degradation pathway in Escherichia coli.

## Orthologs
* 5-oxopent-3-ene-1,2,5-tricarboxylate decarboxylase / 2-hydroxyhepta-2,4-diene-1,7-dioate isomerase (hpaG, K05921)

## History
* EC 4.1.1.68 created 1984

## References
* Garrido-Peritierra A and Cooper RA. Identification and purification of distinct isomerase and decarboxylase enzymes involved in the 4-hydroxyphenylacetate catabolic pathway of Escherichia coli. Eur J Biochem 117:581-4 (1981) PMID:7026235
* Johnson WH Jr et al. Characterization of a dienol intermediate in the 5-(carboxymethyl)-2-oxo-3-hexene-1,6-dioate decarboxylase reaction. J Am Chem Soc 114:11001-11003 (1992)
* Johnson WH Jr et al. Stereochemical studies of 5-(carboxymethyl)-2-hydroxymuconate isomerase and 5-(carboxymethyl)-2-oxo-3-hexene-1,6-dioate decarboxylase from Escherichia coli C: mechanistic and evolutionary implications. J Am Chem Soc 117:8719-8726 (1995)
